Organism: Pectobacterium atrosepticum (strain SCRI 1043 / ATCC BAA-672) (Erwinia carotovora subsp. atroseptica)

Member: o-succinylbenzoate synthase, gene menC (ECA1214), UniProt Q6D7W1, EC 4.2.1.113
  (1R,6R)-6-hydroxy-2-succinyl-cyclohexa-2,4-diene-1-carboxylate = 2-succinylbenzoate + H2O [RHEA:10196]
  Cofactors: a divalent metal cation
  Function: Converts 2-succinyl-6-hydroxy-2,4-cyclohexadiene-1-carboxylate (SHCHC) to 2-succinylbenzoate (OSB).
  Evidence for the pathway: by sequence model
Member: 2-succinyl-5-enolpyruvyl-6-hydroxy-3-cyclohexene-1-carboxylate synthase, gene menD (ECA1211), UniProt Q6D7W4, EC 2.2.1.9
  isochorismate + 2-oxoglutarate + H(+) = 5-enolpyruvoyl-6-hydroxy-2-succinyl-cyclohex-3-ene-1-carboxylate + CO2 [RHEA:25593]
  Cofactors: Mg(2+), Mn(2+), thiamine diphosphate
  Function: Catalyzes the thiamine diphosphate-dependent decarboxylation of 2-oxoglutarate and the subsequent addition of the resulting succinic semialdehyde-thiamine pyrophosphate anion to isochorismate to yield 2-succinyl-5-enolpyruvyl-6-hydroxy-3-cyclohexene-1-carboxylate (SEPHCHC).
  Evidence for the pathway: by sequence model
Member: 2-succinyl-6-hydroxy-2,4-cyclohexadiene-1-carboxylate synthase, gene menH (ECA1212), UniProt Q6D7W3, EC 4.2.99.20
  5-enolpyruvoyl-6-hydroxy-2-succinyl-cyclohex-3-ene-1-carboxylate = (1R,6R)-6-hydroxy-2-succinyl-cyclohexa-2,4-diene-1-carboxylate + pyruvate [RHEA:25597]
  Function: Catalyzes a proton abstraction reaction that results in 2,5-elimination of pyruvate from 2-succinyl-5-enolpyruvyl-6-hydroxy-3-cyclohexene-1-carboxylate (SEPHCHC) and the formation of 2-succinyl-6-hydroxy-2,4-cyclohexadiene-1-carboxylate (SHCHC).
  Evidence for the pathway: by sequence model

Sub-pathway: menaquinol from 1,4-dihydroxy-2-naphthoate
Step 2 of 2: Ubiquinone/menaquinone biosynthesis C-methyltransferase UbiE, gene ubiE (ECA0196), UniProt Q6DAQ7, EC 2.1.1.163, 2.1.1.201
  a 2-demethylmenaquinol + S-adenosyl-L-methionine = a menaquinol + S-adenosyl-L-homocysteine + H(+) [RHEA:42640]
  a 2-methoxy-6-(all-trans-polyprenyl)benzene-1,4-diol + S-adenosyl-L-methionine = a 5-methoxy-2-methyl-3-(all-trans-polyprenyl)benzene-1,4-diol + S-adenosyl-L-homocysteine + H(+) [RHEA:28286]
  Evidence for the pathway: by sequence model

Pathway: menaquinone biosynthesis (quinol/quinone metabolism) in Pectobacterium atrosepticum (strain SCRI 1043 / ATCC BAA-672) (Erwinia carotovora subsp. atroseptica).
